acyl-glycerophosphocholine (cpd15646) in ModelSEED biochemistry

formula C9H19NO7PR, charge 0, mass 285.0

BiGG agpc_EC

Formed in:
- H2O + Lecithin <=> H+ + 0.36 Palmitate + 0.02 Myristic acid + 0.07 hexadecenoate + 0.5 octadecenoate + 0.05 tetradecenoate + acyl-glycerophosphocholine (rxn10079)
Consumed in:
- H2O + acyl-glycerophosphocholine <=> H+ + 0.36 Palmitate + Glycerophosphocholine + 0.02 Myristic acid + 0.07 hexadecenoate + 0.5 octadecenoate + 0.05 tetradecenoate (rxn10084)
- acyl-glycerophosphocholine + Phospatidylglycerol (Ecoli) <=> Glycerophosphocholine + acyl phosphatidylglycerol (rxn10086)